Organism: Thermus thermophilus (strain ATCC 27634 / DSM 579 / HB8)

Member: Flavin-dependent thymidylate synthase, gene thyX (TTHA1096), UniProt Q5SJB8, EC 2.1.1.148
  dUMP + (6R)-5,10-methylene-5,6,7,8-tetrahydrofolate + NADPH + H(+) = dTMP + (6S)-5,6,7,8-tetrahydrofolate + NADP(+) [RHEA:29043]
  Cofactors: FAD
  Function: Catalyzes the reductive methylation of 2'-deoxyuridine-5'-monophosphate (dUMP) to 2'-deoxythymidine-5'-monophosphate (dTMP) while utilizing 5,10-methylenetetrahydrofolate (mTHF) as the methyl donor, and NADPH and FADH(2) as the reductant.
  Evidence for the pathway: by sequence model

Pathway: dTTP biosynthesis (pyrimidine metabolism) in Thermus thermophilus (strain ATCC 27634 / DSM 579 / HB8).
